Drug: Clodronate disodium (USAN)
KEGG drug D03544
Also called: Sodium clodronate hydrate (JAN); Bonefos (TN)

## Properties
  Formula: CH2Cl2O6P2. 4H2O. 2Na
  Exact mass: 359.8922
  Mol weight: 360.91

## Efficacy
  Antiresorptive, Osteoporosis agent

## Class
  Musculo-skeletal system agent
  DG03232  Osteoporosis agent
  DG01600  Bisphosphonate

## Classification
  Anatomical Therapeutic Chemical (ATC) classification > M MUSCULO-SKELETAL SYSTEM > M05 DRUGS FOR TREATMENT OF BONE DISEASES > M05B DRUGS AFFECTING BONE STRUCTURE AND MINERALIZATION > M05BA Bisphosphonates > M05BA02 Clodronic acid
  Drug groups > Musculo-skeletal system agent > DG03232  Osteoporosis agent > DG01600  Bisphosphonate > DG00781  Clodronic acid

## Comment
  Bisphosphonate
  ATC code: M05BA02
  Chemical structure group: DG00781

## Cross-references
  CAS: 88416-50-6
  PubChem: 47205853
  LigandBox: D03544
